Equation: 4-hydroxy-3-(all-trans-decaprenyl)benzoate + 2 reduced [2Fe-2S]-[ferredoxin] + O2 + 2 H(+) = 3,4-dihydroxy-5-(all-trans-decaprenyl)benzoate + 2 oxidized [2Fe-2S]-[ferredoxin] + H2O
Left side:
- 4-hydroxy-3-(all-trans-decaprenyl)benzoate [4-hydroxy-3-all-trans-decaprenylbenzoate]: CHEBI:84503; formula C57H85O3, charge -1; SMILES CC(C)=CCC/C(C)=C/CC/C(C)=C/CC/C(C)=C/CC/C(C)=C/CC/C(C)=C/CC/C(C)=C/CC/C(C)=C/CC/C(C)=C/CC/C(C)=C/Cc1cc(C(=O)[O-])ccc1O
- O2 [dioxygen]: CHEBI:15379; formula O2, charge 0; SMILES O=O
- 2 x reduced [2Fe-2S]-[ferredoxin]: GENERIC:10001; reactive part [2Fe-2S](1+) (CHEBI:33738)
- 2 x H(+) [hydron]: CHEBI:15378; formula H, charge 1; SMILES [H+]
Right side:
- 3,4-dihydroxy-5-(all-trans-decaprenyl)benzoate [3-decaprenyl-4,5-dihydroxybenzoate]: CHEBI:62793; formula C57H85O4, charge -1; SMILES CC(C)=CCC/C(C)=C/CC/C(C)=C/CC/C(C)=C/CC/C(C)=C/CC/C(C)=C/CC/C(C)=C/CC/C(C)=C/CC/C(C)=C/CC/C(C)=C/Cc1cc(C(=O)[O-])cc(O)c1O
- H2O [water]: CHEBI:15377; formula H2O, charge 0; SMILES O
- 2 x oxidized [2Fe-2S]-[ferredoxin]: GENERIC:10000; reactive part [2Fe-2S](2+) (CHEBI:33737)
Reaction SMILES (left to right): CC(C)=CCC/C(C)=C/CC/C(C)=C/CC/C(C)=C/CC/C(C)=C/CC/C(C)=C/CC/C(C)=C/CC/C(C)=C/CC/C(C)=C/CC/C(C)=C/CC1=CC(C(=O)[O-])=CC=C1O.S1[Fe]S[Fe+]1.S1[Fe]S[Fe+]1.O=O.[H+].[H+]>>CC(C)=CCC/C(C)=C/CC/C(C)=C/CC/C(C)=C/CC/C(C)=C/CC/C(C)=C/CC/C(C)=C/CC/C(C)=C/CC/C(C)=C/CC/C(C)=C/CC1=CC(C(=O)[O-])=CC(O)=C1O.S1[Fe+]S[Fe+]1.S1[Fe+]S[Fe+]1.[H]O[H]
Status: approved, chemically balanced.
Specific form of: a 4-hydroxy-3-(all-trans-polyprenyl)benzoate + 2 reduced [2Fe-2S]-[ferredoxin] + O2 + 2 H(+) = a 3,4-dihydroxy-5-(all-trans-polyprenyl)benzoate + 2 oxidized [2Fe-2S]-[ferredoxin] + H2O (RHEA:81195)

Enzymes curated in Swiss-Prot (5 proteins, 5 organisms):
- Homo sapiens (Human): COQ6 (Q9Y2Z9; experimental; PMID:26260787, PMID:38425362)
- Bos taurus (Bovine): COQ6 (Q2KIL4; by sequence model)
- Mus musculus (Mouse): Coq6 (Q8R1S0; by sequence model)
- Rattus norvegicus (Rat): Coq6 (Q68FU7; by sequence model)
- Schizosaccharomyces pombe (strain 972 / ATCC 24843) (Fission yeast): coq6 (Q9Y7Z9; by sequence model)

Literature: PMID:38425362

Enzyme classification: EC 1.14.15.45, 4-hydroxy-3-polyprenylbenzoate 5-hydroxylase
Gene Ontology function: GO:0106364 4-hydroxy-3-all-trans-polyprenylbenzoate oxygenase activity
Cross-references: MetaCyc RXN-9279
Rhea entry RHEA:81259.
